Activation, Caspase 8 pathway
Key event 1575, AOP-Wiki

Level of organisation: Molecular
Upstream events: Inhibition, Nuclear factor kappa B (NF-kB)
Downstream events: Increase, Cell injury/death

Part of:
- IKK complex inhibition leading to liver injury (AOP 278, as key event)

How it works:
In the caspase 8 pathway, the TRADD adaptor protein recruits FADD after TNFa stimulus and forms a complex together with pro-caspase 8. Caspase 8 will be activated and can directly activate caspase-3 which leads to apoptosis (Melino & Vaux 2010). Furthermore, Caspase 8 can also splice Bid to tBid which promotes disruption of the membrane of mitochondria. Cytochrome C will be released and activate Caspase 9 and Apaf1, which in turn stimulate caspase 8, causing apoptosis (Frederiksson 2012).(Cullen & Martin 2009)

How it is measured or detected:
WesternBlot (pro) caspase 8 (Fotin-Mleczek et al. 2002)(Schattenberg et al. 2011)
Caspase 8 specific fluorogenic substrates(Schattenberg et al. 2011)

References:
Melino, G. & Vaux, D., 2010. Cell Death G. Melino & D. Vaux, eds.,
Frederiksson, L., 2012. TNFalpha-signaling in drug induced liver injury. University of Leiden.
Cullen, S.P. & Martin, S.J., 2009. Caspase activation pathways: Some recent progress. Cell Death and Differentiation, 16(7), pp.935–938. Available at: http://dx.doi.org/10.1038/cdd.2009.59.
Fotin-Mleczek, M. et al., 2002. Apoptotic crosstalk of TNF receptors: TNF-R2-induces depletion of TRAF2 and IAP proteins and accelerates TNF-R1-dependent activation of caspase-8. Journal of cell science, 115(Pt 13), pp.2757–2770.
Schattenberg, J.M. et al., 2011. Ablation of c-FLIP in hepatocytes enhances death-receptor mediated apoptosis and toxic liver injury in vivo. Journal of Hepatology, 55(6), pp.1272–1280. Available at: http://dx.doi.org/10.1016/j.jhep.2011.03.008.